EAT1 (SGD:S000003247)
Organism: Saccharomyces cerevisiae S288C
Type: Gene Ontology causal activity model

Annotated activities:
- EAT1 has C-acetyltransferase activity [direct assay: PMID 28356220]
- EAT1 has no recorded biological process [no data found: GO_REF:0000015]
Other statements:
- EAT1 (located in mitochondrion) [high throughput direct assay: PMID 14562095]